Nonidet P-40
Homo sapiens, Comparative Toxicogenomics Database, MeSH C010615

Nonidet P-40 results in increased expression of mRNA:
- ATF4, ATF6, ATF6B, ATG12, BBC3, BECN1, BID, BNIP3L, CCL2, CDKN1A, CHEK2, CRP, DDIT3, DNAJC3, GADD45A, GCLM, HMOX1, HSP90AA1, HSPA4, HSPA4L, HUS1, IL6, MCL1, MRE11, NBN, NQO1, RAD17, RAD9A, SLC2A1, TNFRSF10B, TXNRD1 (PMID 26552463)

Nonidet P-40 results in decreased expression of mRNA:
- ARNT, ATG5, ATG7, ATR, CA9, CALR, CASP1, CXCL8, DDB2, EPO, GCLC, GRB2, HSPA5, IFNG, IL1A, LDHA, MMP9, PARP1, RAD51, SERPINE1, SQSTM1, TLR4, TNFRSF10A, TNFRSF1A, TP53, TXN, ULK1, VEGFA, XPC (PMID 26552463)

Effects on cell and tissue processes:
- Nonidet P-40 results in increased positive regulation of cell death, in Neural Stem Cells, Cell Line, Tumor (PMID 26552463)
